Relations of Homo sapiens ITGB4 in Comparative Toxicogenomics Database, through Pathway Commons
This database curates links between chemicals and genes. Its gene-to-gene pairs are inferred by rule, often only because both genes are linked to the same chemical, so the cited papers may not show a direct effect.

ITGB4 has its expression controlled by MT1L [PMID 15866122]; NAT10 [PMID 35877022]; TGFB1 [PMID 30165855].
ITGB4 is affected by (-)-epigallocatechin 3-gallate [PMID 12628509, 31195006]; (E)-roxithromycin [PMID 14687228]; 1-nitropyrene [PMID 19041380]; 17beta-estradiol [PMID 20226447, 30165855]; 2,2',4,4',5,5'-hexachlorobiphenyl [PMID 20638727]; 2,2',4,4'-Tetrabromodiphenyl ether [PMID 31675489]; 2,4,6-tribromophenol [PMID 31675489]; 3,3',5,5'-tetrabromobisphenol A [PMID 31675489]; 5-fluorouracil [PMID 15205334]; 8'-apo-beta,psi-caroten-8'-al [PMID 17034753]; BKM120 [PMID 36139627]; Copper [PMID 30911355]; Delta(9)-tetrahydrocannabinol [PMID 29691375]; Lactic Acid [PMID 30851411]; ML-7 [PMID 14691950]; N-methyl-N'-nitro-N-nitrosoguanidine [PMID 12634122, 12773770]; Y-27632 [PMID 14691950]; acetylsalicylic acid [PMID 14976132]; acrolein [PMID 32699268]; alpha-pinene [PMID 32699268]; benzo[a]pyrene [PMID 27901495, 32234424, 32717239]; beta-carotene [PMID 17034753]; bis(2-chloroethyl) sulfide [PMID 11428621, 12880345]; bisphenol A [PMID 31675489, 31715268, 32156529, 34585602, 37581432]; butan-1-ol [PMID 29432896].
ITGB4 is affected by butane-2,3-dione [PMID 34031698]; cadmium atom [PMID 35301059]; cadmium dichloride [PMID 12634122]; cadmium nitrate [PMID 19061949]; caffeine [PMID 35688186]; calcitriol [PMID 26485663]; chelator [PMID 30911355]; chloropicrin [PMID 26352163, 28476498]; chromium(6+) [PMID 30690063]; cisplatin [PMID 12066199, 27392435]; clarithromycin [PMID 14687228]; cyclosporin A [PMID 22147139, 30294794]; decabromodiphenyl ether [PMID 31675489]; diallyl trisulfide [PMID 28741790]; dichromium trioxide [PMID 12634122]; doxorubicin [PMID 15205334, 29803840, 37062353]; ethanol [PMID 29432896]; ethylparaben [PMID 37690743]; glycidyl methacrylate [PMID 36641056]; hydrogen peroxide [PMID 12419474]; isobutanol [PMID 29432896]; ivermectin [PMID 32959892]; lead diacetate [PMID 12634122]; lead(0) [PMID 28903495]; methotrexate [PMID 21678067].
ITGB4 is affected by nickel subsulfide [PMID 12760830]; nickel sulfate [PMID 18651567, 22714537]; ofloxacin [PMID 14687228]; ozone [PMID 32699268]; potassium chromate [PMID 22714537]; progesterone [PMID 20226447]; propanal [PMID 26079696]; simvastatin [PMID 14630613, 19110722]; sodium arsenite [PMID 12377979, 12634122, 25879800, 29301061, 33939924, 37682722]; sodium dichromate [PMID 12760830]; sotorasib [PMID 36139627]; sulindac [PMID 12628509]; tert-butyl hydroperoxide [PMID 12419474, 15336504]; testosterone [PMID 33359661]; tetrathiomolybdate(2-) [PMID 19323979]; trametinib [PMID 36139627]; valproic acid [PMID 29154799]; volatile organic compound [PMID 32699268].
ITGB4 is in a complex with CAPRIN1; ITGA6 [PMID 2649503, 7556090, 10671376, 10711425, 10811835, 11684709 and 4 more].